Relations of Homo sapiens LBR in Comparative Toxicogenomics Database, through Pathway Commons
This database curates links between chemicals and genes. Its gene-to-gene pairs are inferred by rule, often only because both genes are linked to the same chemical, so the cited papers may not show a direct effect.

LBR has its expression controlled by FGF2 [PMID 37664457]; INS [PMID 28628672].
LBR is affected by 2,3,7,8-tetrachlorodibenzodioxine [PMID 11007951]; 3-isobutyl-1-methyl-7H-xanthine [PMID 28628672]; FR900359 [PMID 37730182]; N(alpha)-methyl-L-tryptophan [PMID 31054353]; Resveratrol [PMID 19167446, 23557933]; acrolein [PMID 32699268, 32845096]; all-trans-retinoic acid [PMID 33167477]; alpha-pinene [PMID 32699268]; aristolochic acid A [PMID 33212167]; benzo[a]pyrene [PMID 20064835, 27901495]; benzo[a]pyrene diol epoxide I [PMID 19150397]; bisphenol A [PMID 25047013, 28628672, 31601247, 32145629]; bisphenol F [PMID 28628672]; cadmium atom [PMID 24376830]; caffeine [PMID 35688186]; calcitriol [PMID 21592394]; cisplatin [PMID 21858171]; copper(II) sulfate [PMID 19549813]; coumestrol [PMID 19167446]; cyclosporin A [PMID 25562108]; dexamethasone [PMID 25047013, 28628672]; doxorubicin [PMID 29803840]; formaldehyde [PMID 23649840]; fulvestrant [PMID 31601247]; hydrogen peroxide [PMID 12414654, 20044591].
LBR is affected by imidazopyrazole [PMID 30388846]; indometacin [PMID 28628672]; leflunomide [PMID 28988120]; menadione [PMID 12414654]; methyl methanesulfonate [PMID 23649840]; nickel atom [PMID 23195993]; nickel sulfate [PMID 22714537]; obeticholic acid [PMID 27939613]; ozone [PMID 32699268, 32845096]; picoxystrobin [PMID 33512557]; piroxicam [PMID 21858171]; quercetin [PMID 21632981]; ribonucleotide; rotenone [PMID 32937126, 33512557]; tert-butyl hydroperoxide [PMID 12414654]; testosterone [PMID 21592394]; valproic acid [PMID 17292431, 17963808, 25979313]; volatile organic compound [PMID 32699268].